Curated chemical-gene interactions, Comparative Toxicogenomics Database
Organism: Rattus norvegicus

Interactions in context:
- the compound inhibits the reaction [SLC22A1 protein results in increased uptake of 1-Methyl-4-phenylpyridinium] (PMID 16142924)
- the compound inhibits the reaction [SLC47A1 protein affects the uptake of Paraquat] (PMID 17495125)

Compound: tetrabutylammonium (MeSH C009405)
